HSP90-CDC37 (HSP90-CDC37 chaperone complex)
Signalling relations curated in SPIKE. Organism: Homo sapiens.
Current Opinion in Genetics & Development 2005, 15:55-61

- Complex with members: HSP90AA1, CDC37
- Downstream: HSP90-CDC37 activates (+) AKT1 by physical interaction [Pearl 2005, PMID 15661534]
- Downstream: HSP90-CDC37 activates (+) CDK4 by physical interaction [Pearl 2005, PMID 15661534]
- Downstream: HSP90-CDC37 activates (+) RAF1 by physical interaction [Pearl 2005, PMID 15661534]
- Downstream: HSP90-CDC37 activates (+) IKK by physical interaction, acting on IKBKG [Salminen 2008, PMID 18282612]